Regulon: mini-ykkC regulon
Species: Cupriavidus taiwanensis
Database: RegPrecise 3
Biological process: Multidrug resistance
Regulator family: RF01068
Regulog: mini-ykkC - Ralstonia
Regulator type: RNA regulatory element
Size: 1 genes in 1 operons
Method: comparative genomics reconstruction; positions are relative to the first gene's start codon

Regulated operons:
Operon ykkC
  Element: TTCGAGGACGACCTC... at -70 (score 29.4)
  ykkC (RALTA_B1859): Quaternary ammonium compound-resistance protein sugE
